Organism: Homo sapiens
Source: miRTarBase
Content: experimentally tested microRNA to target interactions; genes are those of the organism named

Weak evidence from HITS-CLIP, PMID 19536157 (7):
HOXB8, NCKAP1L, APOL6, RAD18, RARS2, EDN2, SZT2

Weak evidence from HITS-CLIP, PMID 23313552 (5):
NHSL2 NUP98 CLIC4 PAK2 UBE2Z

Weak evidence from HITS-CLIP, PMID 23824327 (8):
B3GNT7, DDR2, EPB41, GAPVD1, KCNJ11, KCNK10, LRATD2, RAB43

Weak evidence from HITS-CLIP, PMID 27418678 (1):
- PRKAR2A (protein kinase cAMP-dependent type II regulatory subunit alpha)

Weak evidence from HITS-CLIP, PMID 28735896 (1):
- ATG2A (autophagy related 2A)

Weak evidence from PAR-CLIP, PMID 20371350 (4):
IFRD2, PRRG4, SLC25A12, SOX4

Weak evidence from PAR-CLIP, PMID 21572407 (7):
FAM120AOS, SRP9, SAE1, PARP1, AURKA, ZNF200, RIMOC1

Weak evidence from PAR-CLIP, PMID 22012620 (2):
FOXH1 HMGA1

Weak evidence from PAR-CLIP, PMID 23446348 (3):
NFIC, PFN1, TLCD5

Weak evidence from PAR-CLIP, PMID 23592263 (10):
ATXN7L3 BLCAP EPS15L1 KCTD21 KLHDC8B PODXL TBC1D5 TNPO2 TSC22D2 VAV3

Weak evidence from PAR-CLIP, PMID 26701625 (5):
ALDOA, CDK2, KLHL36, LARP1, RSPO1

Weak evidence from PAR-CLIP, PMID 27292025 (7):
TPM3 PHLPP2 EPHA6 AP5S1 TMEM63C LRRC32 FAM193B

microRNA: hsa-miR-6779-3p
